Reaction: H(+) (MNXM1) [side 1] + ADP (MNXM40333) [side 1] + 7-Ketolithocholate (MNXM744476) [side 2] + phosphate (MNXM9) [side 1] = ATP (MNXM3) [side 1] + 7-Ketolithocholate (MNXM744476) [side 1] + H2O (WATER) [side 1]
Mass and charge balanced. Transport between compartments.
Compounds:
- H(+) (MNXM1; mnx:PROTON), H, charge 1, SMILES [H+]
- ADP (MNXM40333; chebi:456216), C10H12N5O10P2, charge -3, SMILES NC1=NC=NC2=C1N=CN2[C@@H]1O[C@H](COP(=O)([O-])OP(=O)([O-])[O-])[C@@H](O)[C@H]1O
- 7-Ketolithocholate (MNXM744476; biggM:7klitchol), C24H37O4, charge -1, SMILES C[C@@H](CCC(=O)[O-])C1CCC2C3C(=O)CC4C[C@H](O)CC[C@]4(C)C3CC[C@@]21C
- phosphate (MNXM9; chebi:43474), HO4P, charge -2, SMILES [H]OP(=O)([O-])[O-]
- ATP (MNXM3; chebi:30616), C10H12N5O13P3, charge -4, SMILES NC1=NC=NC2=C1N=CN2[C@@H]1O[C@H](COP(=O)([O-])OP(=O)([O-])OP(=O)([O-])[O-])[C@@H](O)[C@H]1O
- H2O (WATER; mnx:WATER), H2O, charge 0, SMILES [H]O[H]

The same reaction in each source database:
- BiGG: ADP C10H12N5O10P2 [cytosol] + H+ [cytosol] + Phosphate [cytosol] + 7-Ketolithocholate [extracellular] = ATP C10H12N5O13P3 [cytosol] + H2O H2O [cytosol] + 7-Ketolithocholate [cytosol]
- VMH: Water [cytosol] + ATP [cytosol] + 7-Ketolithocholate [cytosol] => h [cytosol] + ADP [cytosol] + hydrogenphosphate [cytosol] + 7-Ketolithocholate [extracellular]

Names: Transport of 7-Ketolithocholate, Active Transport

Source identifiers: BiGG 7KILTCHOLATP, VMH 7KILTCHOLATP
MetaNetX MNXR154132
